Pathway figure: Overall pathways for DR's beneficial effects inferred from the metabolomics study
Paper: Enhanced Phase II Detoxification Contributes to Beneficial Effects of Dietary Restriction as Revealed by Multi-platform Metabolomics Studies. He Wen, et al. Mol Cell Proteomics. 2013 Mar;12(3):575-586. PMC3591652, F8

Caption: Overall pathways for DR's beneficial effects inferred from the metabolomics study. The DR procedure up-regulates phase II detoxification enzymes through the Nrf-2 pathway, and the products of this phase II metabolism were detected using a multi-platform metabolomics approach. The enhanced phase II metabolism could be responsible for various beneficial effects of DR such as lower ALT levels, reduced glycogen granules, reduced cancer incidence (), and lower xenobiotic toxicity () as reported here and elsewhere.
